1-O-hexadecyl-2-N-methylcarbamylphosphatidylcholine
Rattus norvegicus, Comparative Toxicogenomics Database, MeSH C053479

1-O-hexadecyl-2-N-methylcarbamylphosphatidylcholine results in increased expression of mRNA:
- Tlr4 (PMID 17515866)

Interactions in context:
- Arachidonic Acid inhibits the reaction [1-O-hexadecyl-2-N-methylcarbamylphosphatidylcholine results in increased expression of PTAFR mRNA] (PMID 17515866)
- Docosahexaenoic Acids inhibits the reaction [1-O-hexadecyl-2-N-methylcarbamylphosphatidylcholine results in increased expression of PTAFR mRNA] (PMID 17515866)
- Arachidonic Acid inhibits the reaction [1-O-hexadecyl-2-N-methylcarbamylphosphatidylcholine results in increased expression of TLR4 mRNA] (PMID 17515866)
- Docosahexaenoic Acids inhibits the reaction [1-O-hexadecyl-2-N-methylcarbamylphosphatidylcholine results in increased expression of TLR4 mRNA] (PMID 17515866)
